[sulfur-carrier protein]-L-cysteine (cpd42074) in ModelSEED biochemistry

Formed in:
- [sulfur-carrier protein]-S-sulfanyl-L-cysteine + [sulfur carrier]-H <=> [sulfur-carrier protein]-L-cysteine + [sulfur carrier]-SH (rxn51818)
Consumed in:
- L-Cysteine + [sulfur-carrier protein]-L-cysteine <=> L-Alanine + [sulfur-carrier protein]-S-sulfanyl-L-cysteine (rxn49141)